Organism: Homo sapiens
Category: Metabolite Pathway / Metabolic

## Description
Nitrazepam is a drug that is not metabolized by the human body as determined by current research and biotransformer analysis. Nitrazepam passes through the liver and is then excreted from the body mainly through the kidney.

## Proteins
Solute carrier organic anion transporter family member 1B1 (SLCO1B1, Q9Y6L6)

## Compounds and other labels in the diagram
Liver; Nitrazepam

## References
PMID 29126136, PMID 10358072, PMID 10601278, PMID 10644574

Pathway: Nitrazepam Drug Metabolism (SMP0130897)